Curated chemical-gene interactions, Comparative Toxicogenomics Database
Organism: Danio rerio

The compound results in increased expression of mRNA:
- ar, hsd17b3, nr3c1, nr3c2, pgr, vtg1 (PMID 22475373)

Compound: Progesterone (MeSH D011374)
